a 5-hydroxymethyl-2'-deoxycytidine in DNA (cpd42438) in ModelSEED biochemistry

Formed in:
- O2 + 2-Oxoglutarate + a 5-methyl-2'-deoxycytidine in DNA <=> CO2 + Succinate + a 5-hydroxymethyl-2'-deoxycytidine in DNA (rxn53342)
Consumed in:
- O2 + 2-Oxoglutarate + a 5-hydroxymethyl-2'-deoxycytidine in DNA <=> H2O + CO2 + Succinate + a 5-formyl-2'-deoxycytidine in DNA (rxn53577)